Organism: Homo sapiens

Regulation collected from pathway and interaction resources:
- PLK1 (Serine/threonine-protein kinase PLK1) activates [this gene product] [REACH, RLIMS-P, Reactome, SIGNOR, Sparser, dbPTM; PMID 12939256, 20148280, 24244223, 16565220, 18669648, 19007248]
- AURKB (Aurora kinase B) inhibits [this gene product] [PhosphoSite, RLIMS-P, SIGNOR, iPTMnet; PMID 27939310]
- CDK1 (Cyclin-dependent kinase 1) inhibits [this gene product] [PhosphoSite, Wang; PMID 24656812]
- NEK6 (Serine/threonine-protein kinase Nek6) inhibits [this gene product] [PhosphoSite, REACH, SIGNOR; PMID 28630147]
- PPP2R5B (Serine/threonine-protein phosphatase 2A 56 kDa regulatory subunit beta isoform) activates [this gene product] [SIGNOR; PMID 27939310]
- Phosphorylation at Ser7 by CDK1 [PhosphoSite]
- Phosphorylation at Ser21 by CDK1 [PhosphoSite]
- Phosphorylation at Thr198 by CDK1 [PhosphoSite]
- Phosphorylation at Ser240 by NEK6 [PhosphoSite]
- Phosphorylation at Ser244 by NEK6 [PhosphoSite, REACH, SIGNOR; PMID 28630147]
- Phosphorylation at Ser528 by PLK1 [REACH, RLIMS-P, Reactome, Sparser, dbPTM; PMID 12939256, 20148280, 24244223, 16565220, 18669648, 19007248]
- Phosphorylation at Ser532 by CDK1 [PhosphoSite]
- Phosphorylation at Ser683 by NEK6 [PhosphoSite]
- Phosphorylation at Ser754 by NEK6 [PhosphoSite]
- Phosphorylation at Thr857 by CDK1 [PhosphoSite]
- Phosphorylation at Ser867 by CDK1 [PhosphoSite]
- Dephosphorylation at Ser878 by PPP2R5B [SIGNOR; PMID 27939310]
- Phosphorylation at Ser878 by AURKB [PhosphoSite, RLIMS-P, SIGNOR; PMID 27939310]; PPP2R5B [SIGNOR; PMID 27939310]; CDK1 [PhosphoSite]
- Phosphorylation at Ser883 by NEK6 [PhosphoSite]
- Binding partners, no direction known: RAB6A [HINT, HPRD, Lit-BM-17; PMID 11071909, 16473624, 9438855]

Intercellular roles and location: intracellular

Target: KIF20A
Identifier: O95235
Protein name: Kinesin-like protein KIF20A